MNXR134087: linoleate 13S-lipoxygenase

Reaction: (5Z,8Z,11Z,14Z)-eicosatetraenoate (MNXM1107770) + O2 (MNXM735438) = Hydroperoxyarachidonic acid (MNXM167949)
Not balanced or not checked.
Compounds:
- (5Z,8Z,11Z,14Z)-eicosatetraenoate (MNXM1107770; chebi:32395), C20H31O2, charge -1, SMILES CCCCC/C=C\C/C=C\C/C=C\C/C=C\CCCC(=O)[O-]
- O2 (MNXM735438; chebi:15379), O2, charge 0, SMILES O=O
- Hydroperoxyarachidonic acid (MNXM167949; sabiorkM:24792)
EC numbers: 1.13.11.12 (linoleate 13S-lipoxygenase)

The same reaction in each source database:
- SABIO-RK 9885: O2 + Arachidonate = Hydroperoxyarachidonic acid
